A KEGG ortholog group

[Reactions catalysed]
  2-Hydroxy-2,4-pentadienoate + H2O <=> 4-Hydroxy-2-oxopentanoate (R02601)
  2-Hydroxy-cis-hex-2,4-dienoate + H2O <=> 4-Hydroxy-2-oxohexanoic acid (R05864)

[Pathways]
  Benzoate degradation (map00362)
  Dioxin degradation (map00621)
  Xylene degradation (map00622)
  Steroid degradation (map00984)
  Metabolic pathways (map01100)
  Microbial metabolism in diverse environments (map01120)
  Degradation of aromatic compounds (map01220)

[Modules]
  Catechol meta-cleavage, catechol => acetyl-CoA / 4-methylcatechol => propanoyl-CoA (M00569)

[Functional classification]
  Enzymes > 4. Lyases > 4.2  Carbon-oxygen lyases > 4.2.1  Hydro-lyases > 4.2.1.80  2-oxopent-4-enoate hydratase
  Enzymes > 4. Lyases > 4.2  Carbon-oxygen lyases > 4.2.1  Hydro-lyases > 4.2.1.132  2-hydroxyhexa-2,4-dienoate hydratase
  Dioxygenases [br01602.html] > Dioxygenases in aromatic ring cleavage

The ortholog described above: 2-oxopent-4-enoate/cis-2-oxohex-4-enoate hydratase
KEGG ortholog K18364
Symbol: bphH, xylJ, tesE
EC: 4.2.1.80, 4.2.1.132

[Cross-references]
  GO: 0008684 0034856

[References]
  Horinouchi M et al. Identification of 9,17-dioxo-1,2,3,4,10,19-hexanorandrostan-5-oic acid, 4-hydroxy-2-oxohexanoic acid, and 2-hydroxyhexa-2,4-dienoic acid and related enzymes involved in testosterone degradation in Comamonas testosteroni TA441. Appl Environ Microbiol 71:5275-81 (2005) doi:10.1128/AEM.71.9.5275-5281.2005
